Protein lipoylation via endogenous pathway in Vibrio cholerae serotype O1 (strain M66-2)

Class: Protein modification

Sub-pathway: protein N(6)-(lipoyl)lysine from octanoyl-[acyl-carrier-protein]
Step 2 of 2: Lipoyl synthase, gene lipA (VCM66_0899), UniProt C3LTJ1, EC 2.8.1.8
  [[Fe-S] cluster scaffold protein carrying a second [4Fe-4S](2+) cluster] + N(6)-octanoyl-L-lysyl-[protein] + 2 oxidized [2Fe-2S]-[ferredoxin] + 2 S-adenosyl-L-methionine + 4 H(+) = [[Fe-S] cluster scaffold protein] + N(6)-[(R)-dihydrolipoyl]-L-lysyl-[protein] + 4 Fe(3+) + 2 hydrogen sulfide + 2 5'-deoxyadenosine + 2 L-methionine + 2 reduced [2Fe-2S]-[ferredoxin] [RHEA:16585]
  Cofactors: [4Fe-4S] cluster
  Location: Cytoplasm
  Function: Catalyzes the radical-mediated insertion of two sulfur atoms into the C-6 and C-8 positions of the octanoyl moiety bound to the lipoyl domains of lipoate-dependent enzymes, thereby converting the octanoylated domains into lipoylated derivatives.
  Evidence for the pathway: by sequence model
